# yciSM-pyrF-yciH

Organism: Escherichia coli K-12 MG1655
Source: RegulonDB 14.5
Location: 1340243-1342984, forward strand
Promoter sequences: the transcription start is the capital letter

Genes in order:
1. lapA (b1279): lipopolysaccharide assembly protein A
2. lapB (b1280): lipopolysaccharide assembly protein B
3. pyrF (b1281): orotidine-5'-phosphate decarboxylase
4. yciH (b1282): putative translation factor

Transcription units:
- lapA, lapB, from promoter lapAp1 (sigma70), start -108 from lapA, sequence aacgagaacaagaaagttaacgctggttgattttccgaatttagcccttaaatcatcaacAatgcgtgtggatgccatttc. Weak evidence, PMID 24722986.
- lapA, lapB, pyrF, yciH, from promoter lapAp1 (sigma70), start -108 from lapA, sequence aacgagaacaagaaagttaacgctggttgattttccgaatttagcccttaaatcatcaacAatgcgtgtggatgccatttc. Weak evidence, PMID 16818608.
- lapA, lapB, from promoter lapAp2 (sigma70), start -57 from lapA, sequence atcatcaacaatgcgtgtggatgccatttcgcagacggcgcgaaaatggtactttaaaggGctattgcggtaagttgacca. Weak evidence, PMID 24722986.
- lapA, lapB, from promoter lapAp (sigma32), start -108 from lapA, sequence aacgagaacaagaaagttaacgctggttgattttccgaatttagcccttaaatcatcaacAatgcgtgtggatgccatttc. Weak evidence, PMID 24722986.
- lapA, lapB, pyrF, yciH, from promoter lapAp (sigma32), start -108 from lapA, sequence aacgagaacaagaaagttaacgctggttgattttccgaatttagcccttaaatcatcaacAatgcgtgtggatgccatttc. Weak evidence, PMID 16818608.
- pyrF, yciH, from promoter pyrFp (sigma70), start -51 from pyrF, sequence gcctgccaggggagaaatcgcaactgttaattttttatttccacgggtagaatgctcgccGtttacctgtttcgcgccact. Weak evidence.
